Programmed cell death
Caenorhabditis elegans pathway, WikiPathways WP367
Classified as: apoptotic cell death pathway

Programmed Cell Death pathway.
Based on conference notes, european worm meeting 2004

How the pathway is wired:
- PCD Signal: DNA damage -> (hus-1, hpr-9, mrt-2)
- PCD Signal: DNA damage -> clk-2
- (hus-1, hpr-9, mrt-2) -| akt-1
- akt-1 -| cep-1
- cep-1 -> egl-1
- cep-1 -> ced-13
- egl-1 -| ced-9
- ced-9 -| ced-4
- ced-4 -> ced-3
- ced-3 -| Programmed Cell Death
- ced-13 -| ced-9
- clk-2 -> cep-1
- PCD Signal: Somatic development -> egl-1
- PCD Signal: germline development -> gld-3
- gld-3 -> egl-1
- abl-1 -| cep-1

Also drawn, without a connecting line: gld-1; ape-1; abl-1; fsn-1; pax-2; egl-38

Members (18): egl-1, ced-9, ced-13, akt-1, pax-2, hus-1, ced-4, hpr-9, mrt-2, cep-1, gld-1, clk-2, fsn-1, abl-1, ced-3, egl-38, ape-1, gld-3

Diagram labels: 9-1-1 complex
Literature for components:
- ced-13: PMID 15605074
- akt-1: PMID 17276923
- cep-1: PMID 11557844, 11696333
- gld-1: PMID 15707894
- clk-2: PMID 11747819
- fsn-1: PMID 18340346
- abl-1: PMID 15273685
- ape-1: PMID 12524540
References:
- Gao MX et al. (2008) The SCF FSN-1 ubiquitin ligase controls germline apoptosis through CEP-1/p53 in C. elegans. Cell Death Differ. PMID 18340346
- Quevedo C et al. (2007) AKT-1 regulates DNA-damage-induced germline apoptosis in C. elegans. Curr Biol. PMID 17276923
- Deng X et al. (2004) Caenorhabditis elegans ABL-1 antagonizes p53-mediated germline apoptosis after ionizing irradiation. Nat Genet. PMID 15273685
- Bergamaschi D et al. (2003) iASPP oncoprotein is a key inhibitor of p53 conserved from worm to human. Nat Genet. PMID 12524540
- Ahmed S et al. (2001) C. elegans RAD-5/CLK-2 defines a new DNA damage checkpoint protein. Curr Biol. PMID 11747819
- Gartner A et al. (2000) A conserved checkpoint pathway mediates DNA damage--induced apoptosis and cell cycle arrest in C. elegans. Mol Cell. PMID 10882129
- Gartner A et al. (2008) Germline survival and apoptosis. WormBook. PMID 18781708
- Schumacher B et al. (2001) The C. elegans homolog of the p53 tumor suppressor is required for DNA damage-induced apoptosis. Curr Biol. PMID 11696333
- Hofmann ER et al. (2002) Caenorhabditis elegans HUS-1 is a DNA damage checkpoint protein required for genome stability and EGL-1-mediated apoptosis. Curr Biol. PMID 12445383
- Derry WB et al. (2001) Caenorhabditis elegans p53: role in apoptosis, meiosis, and stress resistance. Science. PMID 11557844
- Schumacher B et al. (2005) C. elegans ced-13 can promote apoptosis and is induced in response to DNA damage. Cell Death Differ. PMID 15605074
- Schumacher B et al. (2005) Translational repression of C. elegans p53 by GLD-1 regulates DNA damage-induced apoptosis. Cell. PMID 15707894